PRKAG2: pathway-derived functional interactions
Reactome functional interaction network. Organism: Homo sapiens.

- PRKAG2 acts on [activation, catalysis] MLXIPL.
- PRKAG2 acts on [catalysis, same complex, shared input] ATG101, ATG13, RB1CC1, ULK1.
- PRKAG2 acts on [catalysis, same complex] PRKAA2.
- PRKAG2 acts on [catalysis] AMBRA1, ATG14, BECN1, DYNLL1, DYNLL2, HSPA8, LAMTOR1, LAMTOR2, LAMTOR3, LAMTOR4, LAMTOR5, MLST8, MTOR, PIK3C3, PIK3R4, PLIN2, PLIN3, PPARGC1A, RHEB, RPTOR, RRAGA, RRAGB, RRAGC, RRAGD, SLC38A9, TBC1D1, TP53, TSC1, TSC2.
- PRKAG2 is acted on by [activation] LEPR.
- PRKAG2 is acted on by [catalysis] CAB39, CAB39L, CAMKK2, PPM1A, STK11, STRADA, STRADB.
- PRKAG2 is functionally linked, without direction, to [catalysis, inhibition] MAPT.
- PRKAG2 is functionally linked, without direction, to [same complex, shared input] SESN1, SESN2.
- PRKAG2 is functionally linked, without direction, to [same complex] PRKAA1, PRKAB1, PRKAB2, PRKAG1.
- PRKAG2 is functionally linked, without direction, to [same reaction] CALM3.